SLCO3A1
Organism: Homo sapiens
Identifier: Q9UIG8
Protein name: Solute carrier organic anion transporter family member 3A1

Regulation collected from pathway and interaction resources:
AR (Androgen receptor) regulates transcription of SLCO3A1 [HTRIdb; PMID 20610535]
FOXP3 (Forkhead box protein P3) regulates transcription of SLCO3A1 [HTRIdb; PMID 20554955]

Intercellular roles and location: cell surface, intracellular, plasma membrane, plasma membrane transmembrane, receptor, transmembrane, transporter